# SOCS3 (suppressor of cytokine signaling 3)

Organism: Homo sapiens
Source: UbiBrowser, known E3 ligase substrates

E3 family: SOCS_VHL_BC-box

Substrates (5):
- IL6ST (interleukin 6 cytokine family signal transducer): Reconstruction of an active SOCS3-based E3 ubiquitin ligase complex in vitro: identification of the active components and JAK2 and gp130 as substrates.; PMID 24438103
- IRS1 (insulin receptor substrate 1): PMID 22199232
- IRS2 (insulin receptor substrate 2): PMID 22199232
- JAK2 (Janus kinase 2): Reconstruction of an active SOCS3-based E3 ubiquitin ligase complex in vitro: identification of the active components and JAK2 and gp130 as substrates.; PMID 24438103
- SIGLEC7 (sialic acid binding Ig like lectin 7): Following ligation, the ECS E3 ligase is recruited by SOCS3 to target Siglec 7 for proteasomal degradation, and SOCS3 expression is decreased concomitantly; PMID 17138568
